L-histidine degradation into L-glutamate in Staphylococcus aureus (strain MSSA476)

Class: Amino-acid degradation

Sub-pathway: N-formimidoyl-L-glutamate from L-histidine
Step 1 of 3: Histidine ammonia-lyase, gene hutH (SAS0008), UniProt Q6GD82, EC 4.3.1.3
  L-histidine = trans-urocanate + NH4(+) [RHEA:21232]
  Location: Cytoplasm
  Evidence for the pathway: by sequence model
Step 2 of 3: Urocanate hydratase, gene hutU (SAS2224), UniProt Q6G6Y9, EC 4.2.1.49
  4-imidazolone-5-propanoate = trans-urocanate + H2O [RHEA:13101]
  Cofactors: NAD(+)
  Location: Cytoplasm
  Evidence for the pathway: by sequence model
Step 3 of 3: Imidazolonepropionase, gene hutI (SAS2223), UniProt Q6G6Z0, EC 3.5.2.7
  4-imidazolone-5-propanoate + H2O = N-formimidoyl-L-glutamate [RHEA:23660]
  Cofactors: Zn(2+), Fe(3+)
  Location: Cytoplasm
  Function: Catalyzes the hydrolytic cleavage of the carbon-nitrogen bond in imidazolone-5-propanoate to yield N-formimidoyl-L-glutamate. It is the third step in the universal histidine degradation pathway.
  Evidence for the pathway: by sequence model

Sub-pathway: L-glutamate from N-formimidoyl-L-glutamate (hydrolase route)
Step 1 of 1: Formimidoylglutamase, gene hutG (SAS2226), UniProt Q6G6Y7, EC 3.5.3.8
  N-formimidoyl-L-glutamate + H2O = formamide + L-glutamate [RHEA:22492]
  Cofactors: Mn(2+)
  Function: Catalyzes the conversion of N-formimidoyl-L-glutamate to L-glutamate and formamide.
  Evidence for the pathway: by sequence model
